MNXR203763: reaction in the MetaNetX namespace

Reaction: diphosphate (MNXM11) + 4'-adenylylparomomycin (MNXM1412664) = ATP (MNXM3) + paromomycin (MNXM67667)
Mass and charge balanced.
Compounds:
- diphosphate (MNXM11; chebi:33019), HO7P2, charge -3, SMILES [H]OP(=O)([O-])OP(=O)([O-])[O-]
- 4'-adenylylparomomycin (MNXM1412664; chebi:233203), C33H61N10O20P, charge 4, SMILES NC1=NC=NC2=C1N=CN2[C@@H]1O[C@H](COP(=O)([O-])O[C@H]2[C@H](O)[C@@H]([NH3+])[C@@H](O[C@H]3[C@H](O[C@@H]4O[C@H](CO)[C@@H](O[C@H]5O[C@@H](C[NH3+])[C@@H](O)[C@H](O)[C@H]5[NH3+])[C@H]4O)[C@@H](O)[C@H]([NH3+])C[C@@H]3[NH3+])O[C@@H]2CO)[C@@H](O)[C@H]1O
- ATP (MNXM3; chebi:30616), C10H12N5O13P3, charge -4, SMILES NC1=NC=NC2=C1N=CN2[C@@H]1O[C@H](COP(=O)([O-])OP(=O)([O-])OP(=O)([O-])[O-])[C@@H](O)[C@H]1O
- paromomycin (MNXM67667; chebi:233202), C23H50N5O14, charge 5, SMILES [NH3+]C[C@@H]1O[C@H](O[C@H]2[C@@H](O)[C@H](O[C@@H]3[C@@H](O)[C@H]([NH3+])C[C@H]([NH3+])[C@H]3O[C@H]3O[C@H](CO)[C@@H](O)[C@H](O)[C@H]3[NH3+])O[C@@H]2CO)[C@H]([NH3+])[C@@H](O)[C@@H]1O

The same reaction in each source database:
- Rhea 83679: paromomycin + ATP = 4'-adenylylparomomycin + diphosphate
